A compound

## Properties
  Formula: C17H12ClN5O2
  Exact mass: 353.0680
  Mol weight: 353.76

## Classification
  Narcotics and psychotropics in Japan [br08308.html] > Psychotropics by Cabinet order Article 3 (78 substances)

The compound described above: Clonazolam
KEGG compound C22814
Also called: 6-(2-Chlorophenyl)-1-methyl-8-nitro-4H-[1,2,4]triazolo[4,3-a][1,4]benzodiazepine; 6-(2-Chlorophenyl)-1-methyl-8-nitro-4H-s-triazolo[4,3-a][1,4]benzodiazepine

## Cross-references
  CAS: 33887-02-4
  PubChem: 497620169
